# N-Glycan precursor biosynthesis, ALG6 to OST
KEGG network element N00681, Homo sapiens
Type: Reference

Definition
G00007+Glc-P-Dol -- ALG6 >> ALG8 >> ALG10 >> (STT+OST) -> G00009

Steps
Step 1: G00007+Glc-P-Dol ((GlcNAc)2 (Man)9 (PP-Dol)1+Dolichyl beta-D-glucosyl phosphate) is converted or moved to G00009 ((Glc)3 (GlcNAc)2 (Man)9 (Asn)1) by ALG6, then ALG8, then ALG10 (ALG10, ALG10B), then (STT+OST) (STT3B+STT3A+DAD1+DDOST+OSTC+RPN1+RPN2+TMEM258+TUSC3+MAGT1+KRTCAP2).

Metabolites
* G00007
* Dolichyl beta-D-glucosyl phosphate (C01246)
* G00009

Genes
* ALG6; ALG6, alpha-1,3-glucosyltransferase (GeneID 29929)
* ALG8; ALG8, alpha-1,3-glucosyltransferase (GeneID 79053)
* ALG10; ALG10, alpha-1,2-glucosyltransferase (GeneID 84920)
* ALG10B; ALG10B, alpha-1,2-glucosyltransferase (GeneID 144245)
* STT3B; STT3B, catalytic subunit of the oligosaccharyltransferase complex (GeneID 201595)
* STT3A; STT3A, catalytic subunit of the oligosaccharyltransferase complex (GeneID 3703)
* DAD1; defender against cell death 1 (GeneID 1603)
* DDOST; dolichyl-diphosphooligosaccharide--protein glycosyltransferase non-catalytic subunit (GeneID 1650)
* OSTC; oligosaccharyltransferase complex non-catalytic subunit (GeneID 58505)
* RPN1; ribophorin I (GeneID 6184)
* RPN2; ribophorin II (GeneID 6185)
* TMEM258; transmembrane protein 258 (GeneID 746)
* TUSC3; tumor suppressor candidate 3 (GeneID 7991)
* MAGT1; magnesium transporter 1 (GeneID 84061)
* KRTCAP2; keratinocyte associated protein 2 (GeneID 200185)

Network maps
* N-Glycan biosynthesis (nt06015)

Pathways
* N-Glycan biosynthesis (hsa00510)
